OptFlux repository model iCyj826: beta-alanine biosynthesis II
Organism: an organism that the file does not name
1 reaction and 1 gene.
The model file names no subsystems; reactions are grouped by the subsystem or pathway that their identifiers have in BiGG, VMH, KEGG or MetaCyc, so a group may be only a fragment of its pathway.

reaction | equation | compartment | EC | gene rule | PMID
rxn00674: Propanoate:CoA ligase (AMP-forming) | ATP + CoA + Propionate => PPi + AMP + Propionyl-CoA | cytosol | 6.2.1.1 | Cyan7822_0764 | -